Organism: Homo sapiens
Category: Metabolite Pathway / Drug Action

Description:
Methdilazine is an H1-antihistamine. H1-antihistamines interfere with the agonist action of histamine at the H1 receptor and are administered to attenuate inflammatory process in order to treat conditions such as allergic rhinitis, allergic conjunctivitis, and urticaria. H1-antihistamines act on H1 receptors in T-cells to inhibit the immune response, in blood vessels to constrict dilated blood vessels, and in smooth muscles of lungs and intestines to relax those muscles. H1-antihistamines interfere with the agonist action of histamine at the H1 receptor and are administered to attenuate inflammatory process in order to treat conditions such as allergic rhinitis, allergic conjunctivitis, and urticaria. H1-antihistamines act on H1 receptors in T-cells to inhibit the immune response, in blood vessels to constrict dilated blood vessels, and in smooth muscles of lungs and intestines to relax those muscles. Allergies causes blood vessel dilation which causes swelling (edema) and fluid leakage. Methdilazine also inhibits the H1 histamine receptor on bronchiole smooth muscle myocytes. This normally activates the Gq signalling cascade which activates phospholipase C which catalyzes the production of Inositol 1,4,5-trisphosphate (IP3) and Diacylglycerol (DAG). Because of the inhibition, IP3 doesn't activate the release of calcium from the sarcoplasmic reticulum, and DAG doesn't activate the release of calcium into the cytosol of the endothelial cell. This causes a low concentration of calcium in the cytosol, and it, therefore, cannot bind to calmodulin.Calcium bound calmodulin is required for the activation of myosin light chain kinase. This prevents the phosphorylation of myosin light chain 3, causing an accumulation of myosin light chain 3. This causes muscle relaxation, opening up the bronchioles in the lungs, making breathing easier.

Proteins:
Protein kinase C alpha type (PRKCA, P17252); Myosin light chain kinase, smooth muscle (MYLK, Q15746); Histamine H1 receptor (HRH1, P35367); Voltage-dependent P/Q-type calcium channel subunit alpha-1A (CACNA1A, O00555); Voltage-dependent L-type calcium channel subunit beta-1 (CACNB1, Q02641); Voltage-dependent calcium channel subunit alpha-2/delta-2 (CACNA2D2, Q9NY47); Inositol 1,4,5-trisphosphate receptor type 1 (ITPR1, Q14643); Myosin light chain 3 (MYL3, P08590); Calmodulin-1 (CALM1, P0DP23); Phospholipase; Calmodulin; Kinase

Genes in the diagram:
GNAQ, PLCB1, PPP1CB

Compounds and other labels in the diagram:
Calcium; diacylglycerol; Histamine; Inhibition; Inositol 1,4,5-trisphosphate; Magnesium; Manganese; Methdilazine; Phosphatidylinositol 4,5-bisphosphate; Protein

References:
PMID 29126136, PMID 17139284, PMID 17016423, PMID 6387510, PMID 6385987, PMID 7925473, PMID 12508121, PMID 3417683, PMID 3357795, PMID 2789520, PMID 11118617, PMID 10760467, PMID 9628581, PMID 10198165, PMID 8575746

Pathway: Methdilazine H1 Antihistamine Smooth Muscle Relaxation Action Pathway (SMP0174921, PW176607)